1-(15Z-tetracosenoyl)-2-(9Z,12Z-octadecadienoyl)-sn-glycero-3-phosphoserine (cpd25249) in ModelSEED biochemistry

formula C48H87NO10P, charge -1, mass 869.0; SMILES CCCCC/C=C\C/C=C\CCCCCCCC(=O)O[C@H](COC(=O)CCCCCCCCCCCCC/C=C\CCCCCCCC)COP(=O)([O-])OC[C@H]([NH3+])C(=O)[O-]; InChIKey SSONGDJPEYFYCL-MWHGRDARSA-M

Synonyms: 1-24:1-2-18:2-phosphatidylserine; 24:1-18:2-PS; phosphatidyl-L-serine (1-24:1-2-18:2)

MetaCyc CPD-8411

Formed in:
- H2O [inside] + ATP [inside] + 1-(15Z-tetracosenoyl)-2-(9Z,12Z-octadecadienoyl)-sn-glycero-3-phosphoserine [inside] => ADP [inside] + Phosphate [inside] + H+ [inside] + 1-(15Z-tetracosenoyl)-2-(9Z,12Z-octadecadienoyl)-sn-glycero-3-phosphoserine [outside] (rxn18339, EC 3.6.3.1)
- L-Serine + 1-(15Z-tetracosenoyl)-2-(9Z,12Z-octadecadienoyl)-sn-glycero-3-phosphoethanolamine <=> Aminoethanol + 1-(15Z-tetracosenoyl)-2-(9Z,12Z-octadecadienoyl)-sn-glycero-3-phosphoserine (rxn23697, EC 2.7.8.29)
Consumed in:
- H+ + 1-(15Z-tetracosenoyl)-2-(9Z,12Z-octadecadienoyl)-sn-glycero-3-phosphoserine => CO2 + 1-(15Z-tetracosenoyl)-2-(9Z,12Z-octadecadienoyl)-sn-glycero-3-phosphoethanolamine (rxn36979, EC 4.1.1.65)